FEM1B: innate immunity interactions
Curated in InnateDB. Organism: Homo sapiens.

- FEM1B physically interacts with CUL2 (physical interaction). anti tag coimmunoprecipitation, kidney cell line, PMID 15601820
- FEM1B physically interacts with TCEB1 (physical interaction). anti tag coimmunoprecipitation, kidney cell line, PMID 15601820
- NEDD8 interacts with FEM1B (physical association). affinity chromatography technology, PMID 21145461; anti tag coimmunoprecipitation, epithelial cell, embryonic kidney cell line, PMID 21145461
- RBX1 physically interacts with FEM1B (physical interaction). anti tag coimmunoprecipitation, kidney cell line, PMID 15601820
- TCEB2 physically interacts with FEM1B (physical interaction). anti tag coimmunoprecipitation, kidney cell line, PMID 15601820